GTPase HRas (gene HRAS, UniProt P01112, HMDBP01958, locus 11p15.5); also called GTPase HRas, N-terminally processed, H-Ras-1, Ha-Ras, Transforming protein p21, c-H-ras, p21ras

Organism: Homo sapiens
EC: 3.6.5.2
Location: Cell membrane; Lipid-anchor; Lipid-anchor; Golgi apparatus membrane; Cytoplasmic side
General function: Involved in GTP binding
Specific function: Ras proteins bind GDP/GTP and possess intrinsic GTPase activity
Domains: Ras (PF00071)

Associated metabolites:
Guanosine triphosphate; Guanosine diphosphate; Guanosine monophosphate

Pathways:
Fc Epsilon Receptor I Signaling in Mast Cells (SMP00358); Insulin Signalling (SMP00391); Intracellular Signalling Through Adenosine Receptor A2a and Adenosine (SMP00320); Intracellular Signalling Through Adenosine Receptor A2b and Adenosine (SMP00321)

Gene Ontology:
Component: intracellular; cell part; membrane
Function: hydrolase activity, acting on acid anhydrides; purine nucleotide binding; pyrophosphatase activity; hydrolase activity, acting on acid anhydrides, in phosphorus-containing anhydrides; hydrolase activity; catalytic activity; nucleotide binding; binding; gtpase activity; nucleoside-triphosphatase activity; guanyl nucleotide binding; guanyl ribonucleotide binding; gtp binding
Process: biological regulation; small gtpase mediated signal transduction; regulation of biological process; regulation of cellular process; signal transduction; intracellular signal transduction

References:
PMID 15489334, PMID 11257115, PMID 19054851, PMID 9219684, PMID 6298635, PMID 6844927, PMID 6087347, PMID 6290897, PMID 3670300, PMID 8393791, PMID 3088563, PMID 3011420, PMID 2661017, PMID 8626715, PMID 9020151, PMID 11022048, PMID 16000296, PMID 15705808, PMID 17230191, PMID 2448879, PMID 2476675, PMID 2196171, PMID 1899707, PMID 8142349, PMID 10574788, PMID 12213964, PMID 12740440, PMID 18073111, PMID 18596699, PMID 1459726, PMID 12727991, PMID 16170316, PMID 16329078, PMID 16443854, PMID 17054105, PMID 17412879, PMID 18247425